Glucosidase 2 subunit beta (gene PRKCSH, UniProt Q28034, BMDBP01300)

Organism: Bos taurus
Type: enzyme
General function: Involved in calcium ion binding
Specific function: Regulatory subunit of glucosidase II that cleaves sequentially the 2 innermost alpha-1,3-linked glucose residues from the Glc(2)Man(9)GlcNAc(2) oligosaccharide precursor of immature glycoproteins (By similarity). Required for efficient PKD1/Polycystin-1 biogenesis and trafficking to the plasma membrane of the primary cilia (By similarity).

Associated metabolites
Calcium

Pathways
Glycan metabolism; N-glycan metabolism